Candidate Homo sapiens genes, from OCR of the figure and alias matching: TGFBR3, EGF, TGFBR1, CDC42, RHO, STRAP, GSK3B, TF

Caption: TGF-β receptor signals through multiple signaling cascades. TGF-β activates Smad and non-Smad pathways. The ligand-activated TGFβRI and TGFβRII receptor complex recruits and phosphorylates the receptor specific R-Smads. The R-Smads are presented to the TGFβRI by a membrane-bound protein, SARA. R-Smad proteins are cytoplasmic molecules which, after receptor activation, associate with Co-Smad. Hetero-oligomeric complex of R-Smad-Co-Smad translocates to the nucleus and binds to specific DNA sequence and interacts with transcription factors (TF) and Co-factors (CF) to regulate transcription. R-Smads and Co-Smad shuttle between nucleus and cytoplasm. The pathway is negatively regulated by the I-Smads which binds activated TGFβRI, thereby preventing phosphorylation of R-Smads, or recruits the E3 ubiquitine ligases, Smurf1 and Smurf2 to induce proteosomal degradation of the R-Smads. STRAP interacts with TGFβRI and TGFβRII and with I-Smad, thus stabilizing the interaction of I-Smad with the receptor complex. Activation of the epidermal growth factor (EGF) receptor and other tyrosine kinase receptors, interferon (IFN)-γ signaling, and activation of NF-κB by tumor-necrosis factor (TNF)-α, also induce I-Smad expression, leading to inhibition of TGF-β signaling. Although the mechanism of activation of non-Smad pathways by the receptor complex remains largely unknown, these pathways are known to be involved in the pro-oncogenic responses to TGF-β in cooperation with or without Smad pathway. The activated receptor complex activates non-Smad signaling pathways, such as PI3K/Akt, Rho/Rac GTPases and Ras/MAPK and TAK1/MEKK1. TAK1 (TGF-β activated kinase 1) may mediate TGF-β effects with respect to the activation of distinct MAP kinase pathways (JNK, p38). TGF-β also induces activation of the Cdc42 GTPase which stimulates p21 activated kinase (PAK) downstream from Rac and Cdc42. TGF-β activation of PP2A, that inhibits S6K activity through the mTOR/FRAPPP2A-S6K pathway, mediates Smad-independent growth suppression. SBE: Smad binding element and TBE: Transcription factor binding element.
Paper: Targeting the Transforming Growth Factor-β Signaling Pathway in Human Cancer. Nagathihalli S Nagaraj, et al. Expert Opin Investig Drugs. ;19(1):77-91. PMC2796203, F1
Pathway figure: Targeting the Transforming Growth FactorB Signaling Pathway in Human Cancer
